HNF1A
Organism: Homo sapiens

Complexes listed under this subunit:
- HNF1A x2 [PDB; PDB:8pia, PDB:1ic8, PDB:2gyp, PDB:8pi8, PDB:8pi9, PDB:8pi7]